Organism: Homo sapiens

Regulation collected from pathway and interaction resources:
- STK3 (Serine/threonine-protein kinase 3) activates [this gene product] [HINT, HPRD, HuRI, IntAct, PhosphoSite, REACH, RLIMS-P, SIGNOR, Sparser, iPTMnet; PMID 19919647, 24255178, 32296183, 18328708, 21808241, 23431053]
- STK4 (Serine/threonine-protein kinase 4) activates [this gene product] [HINT, HPRD, IntAct, PhosphoSite, SIGNOR, dbPTM, iPTMnet; PMID 22863277, 24255178, 21808241, 23431053, 18328708]
- PTPN5 (Tyrosine-protein phosphatase non-receptor type 5) activates [this gene product] [REACH, SIGNOR; PMID 28675297]
- AR (Androgen receptor) regulates transcription of [this gene product] [HTRIdb; PMID 20610535]
- FOXP3 (Forkhead box protein P3) regulates transcription of [this gene product] [HTRIdb; PMID 20554955]
- Phosphorylation at Thr12 by STK4 [PhosphoSite, SIGNOR, dbPTM; PMID 21808241, 23431053, 18328708]; STK3 [PhosphoSite, SIGNOR; PMID 21808241, 23431053]
- Dephosphorylation at Tyr26 by PTPN5 [SIGNOR; PMID 28675297]
- Phosphorylation at Thr35 by STK4 [PhosphoSite, SIGNOR, dbPTM; PMID 21808241, 23431053, 18328708]; STK3 [PhosphoSite, SIGNOR; PMID 21808241, 23431053]
- Phosphorylation at Thr40 by STK4 [HPRD, PhosphoSite]; STK3 [HPRD, PhosphoSite]
- Phosphorylation at Thr74 by STK3 [PhosphoSite, REACH, RLIMS-P, Sparser; PMID 19919647]
- Phosphorylation at Thr79 by STK3 [PhosphoSite]

Intercellular roles and location: intracellular

Target: MOB1B
Identifier: Q7L9L4
Protein name: MOB kinase activator 1B